Pathway figure: Reaction Mechanism, Origins of Enantioselectivity, and Reactivity Trends in Asymmetric Allylic Alkylation: A Comprehensive Quantum Mechanics Investigation of a C(sp3)–C(sp3) Cross-Coupling
Paper: Reaction Mechanism, Origins of Enantioselectivity, and Reactivity Trends in Asymmetric Allylic Alkylation: A Comprehensive Quantum Mechanics Investigation of a C(sp3)–C(sp3) Cross-Coupling. Alexander Q. Cusumano, et al. J Am Chem Soc. ;142(32):13917-13933. PMC7802888, F13

Caption: Free energy profile of minimum energy pathway through full catalytic cycle (green) as well as pathway for equilibration to off cycle resting state 3 (orange). Note that decarboxylation is considered irreversible as CO2 is lost to reaction headspace/atmosphere.
